# LAMC1
Organism: Homo sapiens
Identifier: P11047
Protein name: Laminin subunit gamma-1

Regulation collected from pathway and interaction resources:
1. Signalling regulators without a cited paper, each activates LAMC1: CASP3, CASP7, EGF, EGFR, PRKCA, SMAD3, SMAD4, TFE3 [Wang]
2. Signalling regulators without a cited paper, each acts on LAMC1: CHEK1 [PhosphoSite, iPTMnet]
3. SP1 (Transcription factor Sp1) induces transcription of LAMC1 [ExTRI, NTNU.Curated; PMID 12034813, 9403717]
4. KLF4 (Krueppel-like factor 4) induces transcription of LAMC1 [ExTRI, NTNU.Curated; PMID 12034813]
5. SMAD3 (SMAD family member 3) induces transcription of LAMC1 [ExTRI, NTNU.Curated, RegNetwork, TRED, DoRothEA confidence D; PMID 11801598]
6. hsa-miR-124-3p targets the mRNA of LAMC1 [miRTarBase; PMID 21196113]
7. hsa-miR-140 targets the mRNA of LAMC1 [miRTarBase; PMID 24530397]
8. hsa-miR-205-5p targets the mRNA of LAMC1 [miRTarBase; PMID 22578566]
9. hsa-miR-29b targets the mRNA of LAMC1 [miRTarBase; PMID 27852308]
10. hsa-miR-29c targets the mRNA of LAMC1 [miRTarBase, miRecords; PMID 18390668]
11. Phosphorylation at Thr258 by CHEK1 [PhosphoSite]
12. Binding partners, no direction known: ATF7IP [HPRD, SPIKE; PMID 15231748]; LAMA1 [NetPath, Wang; PMID 7721947]; LAMA2 [NetPath, Wang; PMID 7721947]; LAMA4 [ACSN, Wang; PMID 10809728]; LAMA5 [HINT, HPRD, NetPath, Wang; PMID 28879238, 34188035, 11133776, 10671376, 11733063]; LAMB1 [ACSN, Cui2007, HINT, Lit-BM-17, NetPath, Wang; PMID 10809728, 17517882, 28879238, 34188035, 36658135, 11733063, 7721947]; LAMB2 [NetPath, Wang; PMID 10671376, 7721947]; NID2 [BioGRID, HINT, HPRD, SPIKE; PMID 9733643, 33961781, 16189514]; SNAPIN [HPRD, Lit-BM-17, SPIKE; PMID 16169070, 23414517]

Intercellular roles and location: adhesion, ecm, extracellular, intracellular, ligand, matrix adhesion, secreted
NetPath pathways: Alpha6 Beta4 Integrin